# meiosis-specific coiled-coil domain-containing protein MEIOC
KEGG ortholog K29238
Symbol: MEIOC
